Organism: Yersinia pestis bv. Antiqua (strain Angola)

Member: Lipoprotein signal peptidase, gene lspA (YpAngola_A0789), UniProt A9R007, EC 3.4.23.36
  Release of signal peptides from bacterial membrane prolipoproteins. Hydrolyzes -Xaa-Yaa-Zaa-|-(S,diacylglyceryl)Cys-, in which Xaa is hydrophobic (preferably Leu), and Yaa (Ala or Ser) and Zaa (Gly or Ala) have small, neutral side chains.
  Location: Cell inner membrane; Multi-pass membrane protein
  Evidence for the pathway: by sequence model

Pathway: lipoprotein biosynthesis (signal peptide cleavage) (protein modification) in Yersinia pestis bv. Antiqua (strain Angola).
